MKRN2
Organism: Homo sapiens
Identifier: Q9H000
Protein name: E3 ubiquitin-protein ligase makorin-2

Regulation collected from pathway and interaction resources:
- BIRC6+RPS27A complex activates MKRN2 [SIGNOR; PMID 34199813]
- BIRC6+UBA52 complex activates MKRN2 [SIGNOR; PMID 34199813]
- BIRC6+UBB complex activates MKRN2 [SIGNOR; PMID 34199813]
- BIRC6+UBC complex activates MKRN2 [SIGNOR; PMID 34199813]
- RPS27A+UBE2A complex activates MKRN2 [SIGNOR; PMID 34199813]
- RPS27A+UBE2B complex activates MKRN2 [SIGNOR; PMID 34199813]
- RPS27A+UBE2C complex activates MKRN2 [SIGNOR; PMID 34199813]
- RPS27A+UBE2D1 complex activates MKRN2 [SIGNOR; PMID 34199813]
- RPS27A+UBE2D2 complex activates MKRN2 [SIGNOR; PMID 34199813]
- RPS27A+UBE2D3 complex activates MKRN2 [SIGNOR; PMID 34199813]
- RPS27A+UBE2D4 complex activates MKRN2 [SIGNOR; PMID 34199813]
- RPS27A+UBE2E1 complex activates MKRN2 [SIGNOR; PMID 34199813]
- RPS27A+UBE2E2 complex activates MKRN2 [SIGNOR; PMID 34199813]
- RPS27A+UBE2E3 complex activates MKRN2 [SIGNOR; PMID 34199813]
- RPS27A+UBE2G1 complex activates MKRN2 [SIGNOR; PMID 34199813]
- RPS27A+UBE2G2 complex activates MKRN2 [SIGNOR; PMID 34199813]
- RPS27A+UBE2H complex activates MKRN2 [SIGNOR; PMID 34199813]
- RPS27A+UBE2I complex activates MKRN2 [SIGNOR; PMID 34199813]
- RPS27A+UBE2J1 complex activates MKRN2 [SIGNOR; PMID 34199813]
- RPS27A+UBE2J2 complex activates MKRN2 [SIGNOR; PMID 34199813]
- RPS27A+UBE2K complex activates MKRN2 [SIGNOR; PMID 34199813]
- RPS27A+UBE2L3 complex activates MKRN2 [SIGNOR; PMID 34199813]
- RPS27A+UBE2L5 complex activates MKRN2 [SIGNOR; PMID 34199813]
- RPS27A+UBE2L6 complex activates MKRN2 [SIGNOR; PMID 34199813]
- RPS27A+UBE2M complex activates MKRN2 [SIGNOR; PMID 34199813]
- RPS27A+UBE2N complex activates MKRN2 [SIGNOR; PMID 34199813]
- RPS27A+UBE2NL complex activates MKRN2 [SIGNOR; PMID 34199813]
- RPS27A+UBE2Q1 complex activates MKRN2 [SIGNOR; PMID 34199813]
- RPS27A+UBE2Q2 complex activates MKRN2 [SIGNOR; PMID 34199813]
- RPS27A+UBE2R2 complex activates MKRN2 [SIGNOR; PMID 34199813]
- RPS27A+UBE2S complex activates MKRN2 [SIGNOR; PMID 34199813]
- RPS27A+UBE2T complex activates MKRN2 [SIGNOR; PMID 34199813]
- RPS27A+UBE2U complex activates MKRN2 [SIGNOR; PMID 34199813]
- RPS27A+UBE2V1 complex activates MKRN2 [SIGNOR; PMID 34199813]
- RPS27A+UBE2V2 complex activates MKRN2 [SIGNOR; PMID 34199813]
- RPS27A+UBE2W complex activates MKRN2 [SIGNOR; PMID 34199813]
- RPS27A+UBE2Z complex activates MKRN2 [SIGNOR; PMID 34199813]
- UBA52+UBE2A complex activates MKRN2 [SIGNOR; PMID 34199813]
- UBA52+UBE2B complex activates MKRN2 [SIGNOR; PMID 34199813]
- UBA52+UBE2C complex activates MKRN2 [SIGNOR; PMID 34199813]
- UBA52+UBE2D1 complex activates MKRN2 [SIGNOR; PMID 34199813]
- UBA52+UBE2D2 complex activates MKRN2 [SIGNOR; PMID 34199813]
- UBA52+UBE2D3 complex activates MKRN2 [SIGNOR; PMID 34199813]
- UBA52+UBE2D4 complex activates MKRN2 [SIGNOR; PMID 34199813]
- UBA52+UBE2E1 complex activates MKRN2 [SIGNOR; PMID 34199813]
- UBA52+UBE2E2 complex activates MKRN2 [SIGNOR; PMID 34199813]
- UBA52+UBE2E3 complex activates MKRN2 [SIGNOR; PMID 34199813]
- UBA52+UBE2G1 complex activates MKRN2 [SIGNOR; PMID 34199813]
- UBA52+UBE2G2 complex activates MKRN2 [SIGNOR; PMID 34199813]
- UBA52+UBE2H complex activates MKRN2 [SIGNOR; PMID 34199813]
- UBA52+UBE2I complex activates MKRN2 [SIGNOR; PMID 34199813]
- UBA52+UBE2J1 complex activates MKRN2 [SIGNOR; PMID 34199813]
- UBA52+UBE2J2 complex activates MKRN2 [SIGNOR; PMID 34199813]
- UBA52+UBE2K complex activates MKRN2 [SIGNOR; PMID 34199813]
- UBA52+UBE2L3 complex activates MKRN2 [SIGNOR; PMID 34199813]
- UBA52+UBE2L5 complex activates MKRN2 [SIGNOR; PMID 34199813]
- UBA52+UBE2L6 complex activates MKRN2 [SIGNOR; PMID 34199813]
- UBA52+UBE2M complex activates MKRN2 [SIGNOR; PMID 34199813]
- UBA52+UBE2N complex activates MKRN2 [SIGNOR; PMID 34199813]
- UBA52+UBE2NL complex activates MKRN2 [SIGNOR; PMID 34199813]
- UBA52+UBE2Q1 complex activates MKRN2 [SIGNOR; PMID 34199813]
- UBA52+UBE2Q2 complex activates MKRN2 [SIGNOR; PMID 34199813]
- UBA52+UBE2R2 complex activates MKRN2 [SIGNOR; PMID 34199813]
- UBA52+UBE2S complex activates MKRN2 [SIGNOR; PMID 34199813]
- UBA52+UBE2T complex activates MKRN2 [SIGNOR; PMID 34199813]
- UBA52+UBE2U complex activates MKRN2 [SIGNOR; PMID 34199813]
- UBA52+UBE2V1 complex activates MKRN2 [SIGNOR; PMID 34199813]
- UBA52+UBE2V2 complex activates MKRN2 [SIGNOR; PMID 34199813]
- UBA52+UBE2W complex activates MKRN2 [SIGNOR; PMID 34199813]
- UBA52+UBE2Z complex activates MKRN2 [SIGNOR; PMID 34199813]
- UBB+UBE2A complex activates MKRN2 [SIGNOR; PMID 34199813]
- UBB+UBE2B complex activates MKRN2 [SIGNOR; PMID 34199813]
- UBB+UBE2C complex activates MKRN2 [SIGNOR; PMID 34199813]
- UBB+UBE2D1 complex activates MKRN2 [SIGNOR; PMID 34199813]
- UBB+UBE2D2 complex activates MKRN2 [SIGNOR; PMID 34199813]
- UBB+UBE2D3 complex activates MKRN2 [SIGNOR; PMID 34199813]
- UBB+UBE2D4 complex activates MKRN2 [SIGNOR; PMID 34199813]
- UBB+UBE2E1 complex activates MKRN2 [SIGNOR; PMID 34199813]
- UBB+UBE2E2 complex activates MKRN2 [SIGNOR; PMID 34199813]
- UBB+UBE2E3 complex activates MKRN2 [SIGNOR; PMID 34199813]
- UBB+UBE2G1 complex activates MKRN2 [SIGNOR; PMID 34199813]
- UBB+UBE2G2 complex activates MKRN2 [SIGNOR; PMID 34199813]
- UBB+UBE2H complex activates MKRN2 [SIGNOR; PMID 34199813]
- UBB+UBE2I complex activates MKRN2 [SIGNOR; PMID 34199813]
- UBB+UBE2J1 complex activates MKRN2 [SIGNOR; PMID 34199813]
- UBB+UBE2J2 complex activates MKRN2 [SIGNOR; PMID 34199813]
- UBB+UBE2K complex activates MKRN2 [SIGNOR; PMID 34199813]
- UBB+UBE2L3 complex activates MKRN2 [SIGNOR; PMID 34199813]
- UBB+UBE2L5 complex activates MKRN2 [SIGNOR; PMID 34199813]
- UBB+UBE2L6 complex activates MKRN2 [SIGNOR; PMID 34199813]
- UBB+UBE2M complex activates MKRN2 [SIGNOR; PMID 34199813]
- UBB+UBE2N complex activates MKRN2 [SIGNOR; PMID 34199813]
- UBB+UBE2NL complex activates MKRN2 [SIGNOR; PMID 34199813]
- UBB+UBE2Q1 complex activates MKRN2 [SIGNOR; PMID 34199813]
- UBB+UBE2Q2 complex activates MKRN2 [SIGNOR; PMID 34199813]
- UBB+UBE2R2 complex activates MKRN2 [SIGNOR; PMID 34199813]
- UBB+UBE2S complex activates MKRN2 [SIGNOR; PMID 34199813]
- UBB+UBE2T complex activates MKRN2 [SIGNOR; PMID 34199813]
- UBB+UBE2U complex activates MKRN2 [SIGNOR; PMID 34199813]
- UBB+UBE2V1 complex activates MKRN2 [SIGNOR; PMID 34199813]
- UBB+UBE2V2 complex activates MKRN2 [SIGNOR; PMID 34199813]
- UBB+UBE2W complex activates MKRN2 [SIGNOR; PMID 34199813]
- UBB+UBE2Z complex activates MKRN2 [SIGNOR; PMID 34199813]
- UBC+UBE2A complex activates MKRN2 [SIGNOR; PMID 34199813]
- UBC+UBE2B complex activates MKRN2 [SIGNOR; PMID 34199813]
- UBC+UBE2C complex activates MKRN2 [SIGNOR; PMID 34199813]
- UBC+UBE2D1 complex activates MKRN2 [SIGNOR; PMID 34199813]
- UBC+UBE2D2 complex activates MKRN2 [SIGNOR; PMID 34199813]
- UBC+UBE2D3 complex activates MKRN2 [SIGNOR; PMID 34199813]
- UBC+UBE2D4 complex activates MKRN2 [SIGNOR; PMID 34199813]
- UBC+UBE2E1 complex activates MKRN2 [SIGNOR; PMID 34199813]
- UBC+UBE2E2 complex activates MKRN2 [SIGNOR; PMID 34199813]
- UBC+UBE2E3 complex activates MKRN2 [SIGNOR; PMID 34199813]
- UBC+UBE2G1 complex activates MKRN2 [SIGNOR; PMID 34199813]
- UBC+UBE2G2 complex activates MKRN2 [SIGNOR; PMID 34199813]
- UBC+UBE2H complex activates MKRN2 [SIGNOR; PMID 34199813]
- UBC+UBE2I complex activates MKRN2 [SIGNOR; PMID 34199813]
- UBC+UBE2J1 complex activates MKRN2 [SIGNOR; PMID 34199813]
- UBC+UBE2J2 complex activates MKRN2 [SIGNOR; PMID 34199813]
- UBC+UBE2K complex activates MKRN2 [SIGNOR; PMID 34199813]
- UBC+UBE2L3 complex activates MKRN2 [SIGNOR; PMID 34199813]
- UBC+UBE2L5 complex activates MKRN2 [SIGNOR; PMID 34199813]
- UBC+UBE2L6 complex activates MKRN2 [SIGNOR; PMID 34199813]
- UBC+UBE2M complex activates MKRN2 [SIGNOR; PMID 34199813]
- UBC+UBE2N complex activates MKRN2 [SIGNOR; PMID 34199813]
- UBC+UBE2NL complex activates MKRN2 [SIGNOR; PMID 34199813]
- UBC+UBE2Q1 complex activates MKRN2 [SIGNOR; PMID 34199813]
- UBC+UBE2Q2 complex activates MKRN2 [SIGNOR; PMID 34199813]
- UBC+UBE2R2 complex activates MKRN2 [SIGNOR; PMID 34199813]
- UBC+UBE2S complex activates MKRN2 [SIGNOR; PMID 34199813]
- UBC+UBE2T complex activates MKRN2 [SIGNOR; PMID 34199813]
- UBC+UBE2U complex activates MKRN2 [SIGNOR; PMID 34199813]
- UBC+UBE2V1 complex activates MKRN2 [SIGNOR; PMID 34199813]
- UBC+UBE2V2 complex activates MKRN2 [SIGNOR; PMID 34199813]
- UBC+UBE2W complex activates MKRN2 [SIGNOR; PMID 34199813]
- UBC+UBE2Z complex activates MKRN2 [SIGNOR; PMID 34199813]
- AR (Androgen receptor) regulates transcription of MKRN2 [HTRIdb; PMID 20610535]
- Binding partners, no direction known: UBE2D1 [HINT, HuRI, IntAct; PMID 32194692, 25416956, 32296183]; UBE2D4 [HuRI, IntAct; PMID 25416956, 32296183]

Intercellular roles and location: intracellular